ATF6B (activating transcription factor 6 beta)
Homo sapiens, CollecTRI2

Regulator class: DNA-binding transcription factor
Content: signed links from curated resources and from text mining of abstracts (ExTRI2); counts in brackets are statements of an increase or a decrease

Activated targets (7):
- ADAMTS4 (ADAM metallopeptidase with thrombospondin type 1 motif 4): ExTRI2; PMID 27435272
- ADAMTS5 (ADAM metallopeptidase with thrombospondin type 1 motif 5): ExTRI2; PMID 27435272
- ASNS (asparagine synthetase (glutamine-hydrolyzing)): ExTRI2; PMID 18840095
- CALR (calreticulin): ExTRI2 (3 up, 0 down); PMID 34158584, 36853481
- MANF (mesencephalic astrocyte derived neurotrophic factor): ExTRI2, NTNU Curated (3 up, 0 down); PMID 23864333
- TNFSF11 (TNF superfamily member 11): ExTRI2; PMID 36531939
- WFS1 (wolframin ER transmembrane glycoprotein): ExTRI2 (2 up, 0 down); PMID 25447309

Repressed targets (5):
- ATF6 (activating transcription factor 6): ExTRI2 (0 up, 3 down); PMID 19693772, 17765680
- CRH (corticotropin releasing hormone): ExTRI2; PMID 36853481
- GRP (gastrin releasing peptide): ExTRI2; PMID 9837962
- HSPA5 (heat shock protein family A (Hsp70) member 5): ExTRI2, GOA, SIGNOR, GEREDB, NTNU Curated (3 up, 3 down); PMID 11256944, 14973138, 17522056
- PGF (placental growth factor): ExTRI2 (0 up, 2 down); PMID 26648175

Targets with no sign in the literature, given a positive sign by the database's default rules (1):
- HLA-C (major histocompatibility complex, class I, C): ExTRI2; PMID 8870652
